Hippo signaling pathway and its role in cardiac repair
Cell-free strategies for cardiomyocyte proliferation and heart repair. Agnieszka Łoboda, et al. Pharmacol Rep. 2025 Nov 5;78(1). PMC12795978, F5

Hippo signaling pathway and its role in cardiac repair. When the Hippo pathway is active, a kinase cascade (involving mammalian STE20-like protein kinase 1/2 (MST1/2) and large tumor suppressor homologue 1 (LATS1/2)) phosphorylates Yes-associated protein (YAP) and transcriptional co-activator with PDZ-binding motif (TAZ), preventing their nuclear localization and transcriptional activity. Conversely, when the pathway is inactive, YAP/TAZ proteins translocate to the nucleus and bind to TEAD transcription factors, promoting the expression of genes involved in cell growth and survival (upper panel). Inhibition of the Hippo pathway through MST1/2 or LATS1/2 inhibitors, or YAP agonists, may enhance cardiomyocyte proliferation. However, it was demonstrated that YAP activation can lead to cardiac fibrosis and has divergent roles in inflammation (middle panel). Crosstalk with other pathways, including ERBB signaling, may also affect the outcome of the YAP on cardiac regeneration (lower panel)

Automatic matches of the figure's words to Homo sapiens gene names (unchecked): MST1, SAV1, LATS1, LATS2, ERBB2
